# Ubiquinone biosynthesis monooxygenase COQ6 (gene COQ6, UniProt Q2KIL4, BMDBP00877)

Organism: Bos taurus
Type: enzyme
EC: 1.14.15.45, 1.14.15.46
General function: Coenzyme transport and metabolism
Specific function: FAD-dependent monooxygenase required for the C5-ring hydroxylation during ubiquinone biosynthesis. Catalyzes the hydroxylation of 3-polyprenyl-4-hydroxybenzoic acid to 3-polyprenyl-4,5-dihydroxybenzoic acid. The electrons required for the hydroxylation reaction may be funneled indirectly from NADPH via a ferredoxin/ferredoxin reductase system to COQ6.

## Pathways
Cofactor biosynthesis; Ubiquinone Biosynthesis (SMP0087215)

## Associated metabolites
FAD